# CadR-PbrR - Sphingomonadales

Organism: Sphingomonadales
Source: RegPrecise 3
Regulator type: Transcription factor
Regulation mode: activator
Genomes: Zymomonas mobilis subsp. mobilis ZM4 (1 genes); Novosphingobium aromaticivorans DSM 12444 (2 genes); Erythrobacter litoralis HTCC2594 (2 genes); Sphingopyxis alaskensis RB2256 (8 genes); Sphingobium japonicum UT26S (12 genes)
Most common sites: ACCCTATAGTAACTATAGACT, ACCCTGTAGTTGCTACAGGGT, ATCCTCCAGTAACTGGAGATT, CTTCTACAGTTACTGGAGGTT, ATCCTCCAGTGACTGGAGGAT, CTTCTACAGCGACTGGAGGTG

Regulated gene orthologs, most conserved first:
- czcD (Co/Zn/Cd efflux protein): 5 of 5 genomes (ZMO0204, Saro_2151, ELI_04460, Sala_2560, SJA_C1-05430)
- pbrT (Pb(II) uptake protein, ILT family): 3 of 5 genomes (ELI_04455, Sala_2561, SJA_C1-05420)
- czcC (Heavy metal efflux RND outer membrane protein): 2 of 5 genomes (Sala_2447, SJA_C1-05400)
- czcB (Heavy metal efflux RND transporter, membrane fusion protein): 2 of 5 genomes (Sala_2448, SJA_C1-05390)
- czcA (Heavy metal efflux RND transmembrane protein): 2 of 5 genomes (Sala_2449, SJA_C1-05380)
- PF02535 (Putative metal transporter): 1 of 5 genomes (SJA_C1-05340)
- czcD2 (Co/Zn/Cd efflux protein): 1 of 5 genomes (SJA_C1-05330)
- cadA (Lead, cadmium, zinc and mercury transporting ATPase (EC 3.6.3.3)): 1 of 5 genomes (SJA_C1-05320)

Biological process: Lead resistance; Cadmium resistance
Effector: Lead ion, (Pb2+); Cadmium, ion (Cd2+)
Regulator family: MerR
